MNXR132464: reaction in the MetaNetX namespace

Reaction: Chromatin + Estradiol-receptor-H1285 complex = Receptor-ligand complex
Not balanced or not checked.
Compounds:
- Chromatin (MNXM148990; sabiorkM:29601)
- Estradiol-receptor-H1285 complex (MNXM167707; sabiorkM:29631)
- Receptor-ligand complex (MNXM162321; sabiorkM:29033)

The same reaction in each source database:
- SABIO-RK 13923: Chromatin + Estradiol-receptor-H1285 complex = Receptor-ligand complex
